Diglucosyl-diacylglycerol biosynthesis in Bacillus mycoides (strain KBAB4) (Bacillus weihenstephanensis)

Class: Glycolipid metabolism

Member: Processive diacylglycerol beta-glucosyltransferase, gene ugtP (BcerKBAB4_0428), UniProt A9VSQ8, EC 2.4.1.315
  a 1,2-diacyl-3-O-(beta-D-glucopyranosyl)-sn-glycerol + UDP-alpha-D-glucose = a 1,2-diacyl-3-O-(beta-D-Glc-(1->6)-beta-D-Glc)-sn-glycerol + UDP + H(+) [RHEA:39031]
  a 1,2-diacyl-3-O-(beta-D-Glc-(1->6)-beta-D-Glc)-sn-glycerol + UDP-alpha-D-glucose = a 1,2-diacyl-3-O-(beta-D-Glc-(1->6)-beta-D-Glc-(1->6)-beta-D-Glc)-sn-glycerol + UDP + H(+) [RHEA:39027]
  a 1,2-diacyl-sn-glycerol + UDP-alpha-D-glucose = a 1,2-diacyl-3-O-(beta-D-glucopyranosyl)-sn-glycerol + UDP + H(+) [RHEA:17285]
  Location: Cell membrane
  Function: Processive glucosyltransferase involved in the biosynthesis of both the bilayer- and non-bilayer-forming membrane glucolipids. Is able to successively transfer up to three glucosyl residues to diacylglycerol (DAG), thereby catalyzing the formation of beta-monoglucosyl-DAG (3-O-(beta-D-glucopyranosyl)-1,2-diacyl-sn-glycerol), beta-diglucosyl-DAG (3-O-(beta-D-glucopyranosyl-beta-(1->6)-D-glucopyranosyl)-1,2-diacyl-sn-glycerol) and beta-triglucosyl-DAG (3-O-(beta-D-glucopyranosyl-beta-(1->6)-D-glucopyranosyl-beta-(1->6)-D-glucopyranosyl)-1,2-diacyl-sn-glycerol). Beta-diglucosyl-DAG is the predominant glycolipid found in Bacillales and is also used as a membrane anchor for lipoteichoic acid (LTA).
  Evidence for the pathway: by sequence model
